Reaction: CDP-1,2-diacyl-sn-glycerol(16:0/20:5(5Z,8Z,11Z,14Z,17Z)) + myo-inositol = Phosphatidylinositol(16:0/20:5(5Z,8Z,11Z,14Z,17Z)) + CMP
Not balanced or not checked.

The same reaction in each source database:
- BiGG: CMP C9H12N3O8P + H+ + Phosphatidylinositol(16:0/20:5(5Z,8Z,11Z,14Z,17Z)) = Myo-Inositol + CDP-1,2-diacyl-sn-glycerol(16:0/20:5(5Z,8Z,11Z,14Z,17Z))

Names: CDP-diacylglycerol: myo-inositol 3-phosphatidyl transferase (16:0/20:5(5Z,8Z,11Z,14Z,17Z))

Source identifiers: BiGG CDIPT_PALM_EPA_c
MetaNetX MNXR155088
